# CMP-N-acetylneuraminate:alpha-N-acetylneuraminyl-2,3-beta-D-galactoside alpha-2,8-N-acetylneuraminyltransferase
KEGG reaction R04660

Equation
CMP-N-acetylneuraminate + N-Acetylneuraminyl-D-galactosyl-N-acetyl-D-galactosaminyl-(N-acetylneuraminyl)-D-galactosyl-D-glucosylceramide <=> CMP + GT1a

Compounds
  CMP (C00055, C9H14N3O8P)
  CMP-N-acetylneuraminate (C00128, C20H31N4O16P)
  N-Acetylneuraminyl-D-galactosyl-N-acetyl-D-galactosaminyl-(N-acetylneuraminyl)-D-galactosyl-D-glucosylceramide (C04927, C67H113N4O39R)
  GT1a (C06138, C78H130N5O47R)

Substrate-product pairs
  CMP / CMP-N-acetylneuraminate (RC00009)
  N-Acetylneuraminyl-D-galactosyl-N-acetyl-D-galactosaminyl-(N-acetylneuraminyl)-D-galactosyl-D-glucosylceramide / GT1a (RC00265)

Enzymes
  (EC 2.4.99.-)

Comment
  Same as: R05943
